RHEA:13033: galactose-6-phosphate isomerase

Enzyme classification: EC 5.3.1.26, galactose-6-phosphate isomerase
Equation: aldehydo-D-galactose 6-phosphate = keto-D-tagatose 6-phosphate
Left side:
- aldehydo-D-galactose 6-phosphate [aldehydo-D-galactose 6-phosphate(2−)]: CHEBI:58255; formula C6H11O9P, charge -2; SMILES O=C[C@H](O)[C@@H](O)[C@@H](O)[C@H](O)COP(=O)([O-])[O-]
Right side:
- keto-D-tagatose 6-phosphate [keto-D-tagatose 6-phosphate(2−)]: CHEBI:134283; formula C6H11O9P, charge -2; SMILES O=C(CO)[C@@H](O)[C@@H](O)[C@H](O)COP(=O)([O-])[O-]
Reaction SMILES (left to right): [H]C(=O)[C@H](O)[C@@H](O)[C@@H](O)[C@H](O)COP(=O)([O-])[O-]>>O=C(CO)[C@@H](O)[C@@H](O)[C@H](O)COP(=O)([O-])[O-]
Status: approved, chemically balanced.
Gene Ontology function: GO:0050044 galactose-6-phosphate isomerase activity
Cross-references: MetaCyc LACTOSE-6-PHOSPHATE-ISOMERASE-RXN; KEGG R03240

Enzymes curated in Swiss-Prot (112 proteins, 52 organisms):
- Clostridium acetobutylicum (strain ATCC 824 / DSM 792 / JCM 1419 / IAM 19013 / LMG 5710 / NBRC 13948 / NRRL B-527 / VKM B-1787 / 2291 / W): lacA, Galactose-6-phosphate isomerase subunit LacA (Q97F01; by sequence model); lacB, Galactose-6-phosphate isomerase subunit LacB (Q97F02; by sequence model)
- Clostridium perfringens (strain 13 / Type A): lacB, Galactose-6-phosphate isomerase subunit LacB (Q8XNK6; by sequence model); lacA, Galactose-6-phosphate isomerase subunit LacA (Q8XNK7; by sequence model)
- Enterococcus faecalis (strain ATCC 700802 / V583): lacA, Galactose-6-phosphate isomerase subunit LacA (Q833U3; by sequence model); lacB, Galactose-6-phosphate isomerase subunit LacB (Q833U4; by sequence model)
- Lactococcus lactis subsp. lactis (Streptococcus lactis): lacA, Galactose-6-phosphate isomerase subunit LacA (P23494); lacB, Galactose-6-phosphate isomerase subunit LacB (P23495; by sequence model)
- Staphylococcus aureus: lacA, Galactose-6-phosphate isomerase subunit LacA (P0C1R5; by sequence model); lacB, Galactose-6-phosphate isomerase subunit LacB (P0C1R6; by sequence model)
- Staphylococcus aureus (strain COL): lacA, Galactose-6-phosphate isomerase subunit LacA (Q5HE10; by sequence model); lacB, Galactose-6-phosphate isomerase subunit LacB (Q5HE11; by sequence model)
- Staphylococcus aureus (strain JH1): lacB, Galactose-6-phosphate isomerase subunit LacB (A6U3S4; by sequence model); lacA, Galactose-6-phosphate isomerase subunit LacA (A6U3S5; by sequence model)
- Staphylococcus aureus (strain JH9): lacB, Galactose-6-phosphate isomerase subunit LacB (A5IUY3; by sequence model); lacA, Galactose-6-phosphate isomerase subunit LacA (A5IUY4; by sequence model)
- Staphylococcus aureus (strain MRSA252): lacA, Galactose-6-phosphate isomerase subunit LacA (Q6GEN4; by sequence model); lacB, Galactose-6-phosphate isomerase subunit LacB (Q6GEN5; by sequence model)
- Staphylococcus aureus (strain MSSA476): lacA, Galactose-6-phosphate isomerase subunit LacA (Q6G7B9; by sequence model); lacB, Galactose-6-phosphate isomerase subunit LacB (Q6G7C0; by sequence model)
- Staphylococcus aureus (strain MW2): lacA, Galactose-6-phosphate isomerase subunit LacA (P65252; by sequence model); lacB, Galactose-6-phosphate isomerase subunit LacB (P68797; by sequence model)
- Staphylococcus aureus (strain Mu3 / ATCC 700698): lacB, Galactose-6-phosphate isomerase subunit LacB (A7X578; by sequence model); lacA, Galactose-6-phosphate isomerase subunit LacA (A7X579; by sequence model)
- Staphylococcus aureus (strain Mu50 / ATCC 700699): lacA, Galactose-6-phosphate isomerase subunit LacA (P65250; by sequence model); lacB, Galactose-6-phosphate isomerase subunit LacB (P65646; by sequence model)
- Staphylococcus aureus (strain N315): lacA, Galactose-6-phosphate isomerase subunit LacA (P65251; by sequence model); lacB, Galactose-6-phosphate isomerase subunit LacB (P65647; by sequence model)
- Staphylococcus aureus (strain NCTC 8325 / PS 47): lacB, Galactose-6-phosphate isomerase subunit LacB (Q2G2R0; by sequence model); lacA, Galactose-6-phosphate isomerase subunit LacA (Q2G2R4; by sequence model)
- Staphylococcus aureus (strain Newman): lacB, Galactose-6-phosphate isomerase subunit LacB (A6QJ38; by sequence model); lacA, Galactose-6-phosphate isomerase subunit LacA (A6QJ39; by sequence model)
- Staphylococcus aureus (strain USA300 / TCH1516): lacB, Galactose-6-phosphate isomerase subunit LacB (A8YYG1; by sequence model); lacA, Galactose-6-phosphate isomerase subunit LacA (A8Z305; by sequence model)
- Staphylococcus aureus (strain USA300): lacA, Galactose-6-phosphate isomerase subunit LacA (Q2FET7; by sequence model); lacB, Galactose-6-phosphate isomerase subunit LacB (Q2FET8; by sequence model)
- Staphylococcus aureus (strain bovine RF122 / ET3-1): lacA, Galactose-6-phosphate isomerase subunit LacA (Q2YYJ3; by sequence model); lacB, Galactose-6-phosphate isomerase subunit LacB (Q2YYJ4; by sequence model)
- Staphylococcus epidermidis (strain ATCC 12228 / FDA PCI 1200): lacA, Galactose-6-phosphate isomerase subunit LacA (Q8CRJ2; by sequence model); lacB, Galactose-6-phosphate isomerase subunit LacB (Q8CRJ3; by sequence model)
- Staphylococcus epidermidis (strain ATCC 35984 / DSM 28319 / BCRC 17069 / CCUG 31568 / BM 3577 / RP62A): lacA, Galactose-6-phosphate isomerase subunit LacA (Q5HM35; by sequence model); lacB, Galactose-6-phosphate isomerase subunit LacB (Q5HM36; by sequence model)
- Staphylococcus haemolyticus (strain JCSC1435): lacB, Galactose-6-phosphate isomerase subunit LacB (Q4L873; by sequence model); lacA, Galactose-6-phosphate isomerase subunit LacA (Q4L874; by sequence model)
- Streptococcus agalactiae serotype III (strain NEM316): lacA2, Galactose-6-phosphate isomerase subunit LacA 2 (Q8E344; by sequence model); lacB2, Galactose-6-phosphate isomerase subunit LacB 2 (Q8E345; by sequence model); lacA1, Galactose-6-phosphate isomerase subunit LacA 1 (Q8E4R5; by sequence model); lacB1, Galactose-6-phosphate isomerase subunit LacB 1 (Q8E4R6; by sequence model)
- Streptococcus agalactiae serotype Ia (strain ATCC 27591 / A909 / CDC SS700): lacA, Galactose-6-phosphate isomerase subunit LacA (Q3JZ18; by sequence model); lacB, Galactose-6-phosphate isomerase subunit LacB (Q3JZ19; by sequence model)
- Streptococcus agalactiae serotype V (strain ATCC BAA-611 / 2603 V/R): lacA, Galactose-6-phosphate isomerase subunit LacA (Q8DXC0; by sequence model); lacB, Galactose-6-phosphate isomerase subunit LacB (Q8DXC1; by sequence model)
- Streptococcus equi subsp. equi (strain 4047): lacA, Galactose-6-phosphate isomerase subunit LacA (C0M8Q6; by sequence model); lacB, Galactose-6-phosphate isomerase subunit LacB (C0M8Q7; by sequence model)
- Streptococcus equi subsp. zooepidemicus (strain H70): lacB, Galactose-6-phosphate isomerase subunit LacB (C0MDX5; by sequence model); lacA, Galactose-6-phosphate isomerase subunit LacA (C0MDX6; by sequence model)
- Streptococcus equi subsp. zooepidemicus (strain MGCS10565): lacA, Galactose-6-phosphate isomerase subunit LacA (B4U1F8; by sequence model); lacB, Galactose-6-phosphate isomerase subunit LacB (B4U1F9; by sequence model)
- Streptococcus mutans serotype c (strain ATCC 700610 / UA159): lacA, Galactose-6-phosphate isomerase subunit LacA (P26423; by sequence model); lacB, Galactose-6-phosphate isomerase subunit LacB (P26424; by sequence model)
- Streptococcus pneumoniae (strain 70585): lacB, Galactose-6-phosphate isomerase subunit LacB (C1C7G1; by sequence model); lacA, Galactose-6-phosphate isomerase subunit LacA (C1C7G2; by sequence model)
- Streptococcus pneumoniae (strain ATCC 700669 / Spain 23F-1): lacB, Galactose-6-phosphate isomerase subunit LacB (B8ZQ65; by sequence model); lacA, Galactose-6-phosphate isomerase subunit LacA (B8ZQ66; by sequence model)
- Streptococcus pneumoniae (strain ATCC BAA-255 / R6): lacA, Galactose-6-phosphate isomerase subunit LacA (Q8DPN9; by sequence model); lacB, Galactose-6-phosphate isomerase subunit LacB (Q8DPP0; by sequence model)
- Streptococcus pneumoniae (strain CGSP14): lacA, Galactose-6-phosphate isomerase subunit LacA (B2IPT5; by sequence model); lacB, Galactose-6-phosphate isomerase subunit LacB (B2IPT6; by sequence model)
- Streptococcus pneumoniae (strain Hungary19A-6): lacB, Galactose-6-phosphate isomerase subunit LacB (B1IBZ6; by sequence model); lacA, Galactose-6-phosphate isomerase subunit LacA (B1IBZ7; by sequence model)
- Streptococcus pneumoniae (strain JJA): lacB, Galactose-6-phosphate isomerase subunit LacB (C1CEF3; by sequence model); lacA, Galactose-6-phosphate isomerase subunit LacA (C1CEF4; by sequence model)
- Streptococcus pneumoniae (strain P1031): lacB, Galactose-6-phosphate isomerase subunit LacB (C1CKT8; by sequence model); lacA, Galactose-6-phosphate isomerase subunit LacA (C1CKT9; by sequence model)
- Streptococcus pneumoniae (strain Taiwan19F-14): lacA, Galactose-6-phosphate isomerase subunit LacA (C1CRA4; by sequence model); lacB, Galactose-6-phosphate isomerase subunit LacB (C1CRA5; by sequence model)
- Streptococcus pneumoniae serotype 19F (strain G54): lacB, Galactose-6-phosphate isomerase subunit LacB (B5E4T1; by sequence model); lacA, Galactose-6-phosphate isomerase subunit LacA (B5E4T2; by sequence model)
- Streptococcus pneumoniae serotype 2 (strain D39 / NCTC 7466): lacA, Galactose-6-phosphate isomerase subunit LacA (Q04KC1; by sequence model); lacB, Galactose-6-phosphate isomerase subunit LacB (Q04KC2; by sequence model)
- Streptococcus pneumoniae serotype 4 (strain ATCC BAA-334 / TIGR4): lacA, Galactose-6-phosphate isomerase subunit LacA (Q97QL0; by sequence model); lacB, Galactose-6-phosphate isomerase subunit LacB (Q97QL1; by sequence model)
- Streptococcus pyogenes serotype M1: lacA2, Galactose-6-phosphate isomerase subunit LacA 2 (Q99Y12; by sequence model); lacB2, Galactose-6-phosphate isomerase subunit LacB 2 (Q99Y13; by sequence model); lacA1, Galactose-6-phosphate isomerase subunit LacA 1 (Q99YH1; by sequence model); lacB1, Galactose-6-phosphate isomerase subunit LacB 1 (Q99YH2; by sequence model)
- Streptococcus pyogenes serotype M12 (strain MGAS2096): lacB, Galactose-6-phosphate isomerase subunit LacB (Q1J9U7; by sequence model)
- Streptococcus pyogenes serotype M12 (strain MGAS9429): lacB, Galactose-6-phosphate isomerase subunit LacB (Q1JJZ6; by sequence model)
- Streptococcus pyogenes serotype M18 (strain MGAS8232): lacA2, Galactose-6-phosphate isomerase subunit LacA 2 (Q7CMS1; by sequence model); lacB2, Galactose-6-phosphate isomerase subunit LacB 2 (Q8NZD8; by sequence model); lacA1, Galactose-6-phosphate isomerase subunit LacA 1 (Q8NZV6; by sequence model); lacB1, Galactose-6-phosphate isomerase subunit LacB 1 (Q8NZV7; by sequence model)
- Streptococcus pyogenes serotype M28 (strain MGAS6180): lacA2, Galactose-6-phosphate isomerase subunit LacA 2 (Q48RC2; by sequence model); lacB2, Galactose-6-phosphate isomerase subunit LacB 2 (Q48RC3; by sequence model); lacA1, Galactose-6-phosphate isomerase subunit LacA 1 (Q48RV9; by sequence model); lacB1, Galactose-6-phosphate isomerase subunit LacB 1 (Q48RW0; by sequence model)
- Streptococcus pyogenes serotype M3 (strain ATCC BAA-595 / MGAS315): lacA1, Galactose-6-phosphate isomerase subunit LacA 1 (P0DC04; by sequence model); lacA2, Galactose-6-phosphate isomerase subunit LacA 2 (P0DC06; by sequence model); lacB1, Galactose-6-phosphate isomerase subunit LacB 1 (P0DC08; by sequence model); lacB2, Galactose-6-phosphate isomerase subunit LacB 2 (P0DC10; by sequence model)
- Streptococcus pyogenes serotype M3 (strain SSI-1): lacA1, Galactose-6-phosphate isomerase subunit LacA 1 (P0DC05; by sequence model); lacA2, Galactose-6-phosphate isomerase subunit LacA 2 (P0DC07; by sequence model); lacB1, Galactose-6-phosphate isomerase subunit LacB 1 (P0DC09; by sequence model); lacB2, Galactose-6-phosphate isomerase subunit LacB 2 (P0DC11; by sequence model)
- Streptococcus pyogenes serotype M5 (strain Manfredo): lacB, Galactose-6-phosphate isomerase subunit LacB (A2RD12; by sequence model)
- Streptococcus pyogenes serotype M6 (strain ATCC BAA-946 / MGAS10394): lacA2, Galactose-6-phosphate isomerase subunit LacA 2 (Q5X9Y1; by sequence model); lacB2, Galactose-6-phosphate isomerase subunit LacB 2 (Q5X9Y2; by sequence model); lacA1, Galactose-6-phosphate isomerase subunit LacA 1 (Q5XAI1; by sequence model); lacB1, Galactose-6-phosphate isomerase subunit LacB 1 (Q5XAI2; by sequence model)
- Streptococcus sanguinis (strain SK36): lacB, Galactose-6-phosphate isomerase subunit LacB (A3CPH6; by sequence model)
- Streptococcus suis (strain 05ZYH33): lacB, Galactose-6-phosphate isomerase subunit LacB (A4VV69; by sequence model)
- Streptococcus suis (strain 98HAH33): lacB, Galactose-6-phosphate isomerase subunit LacB (A4W1H6; by sequence model)

Literature: PMID:24015281, PMID:1901863
